[3H]cytisine
Type: synthetic organic

Targets:
- nicotinic acetylcholine receptor α2 subunit [CHRNA2] (agonist, full agonist; human)
- nicotinic acetylcholine receptor α3 subunit [CHRNA3] (agonist, full agonist; human)
- nicotinic acetylcholine receptor α4 subunit [CHRNA4] (agonist, full agonist; pKd 10.0; human; α4β4)
- nicotinic acetylcholine receptor α4 subunit [Chrna4] (agonist, full agonist; pKd 10.0; rat; α4β2)
- nicotinic acetylcholine receptor α4 subunit [CHRNA4] (agonist, full agonist; pKd 9.2-9.4; human; α4β2)